Cldn5: innate immunity interactions
Curated in InnateDB. Organism: Mus musculus.

- Esr1 interacts with Cldn5 (physical association; Cldn5 dna). chromatin immunoprecipitation assay, endothelial cell, brain microvascular endothelial cell, PMID 24846172
- Esr2 interacts with Cldn5 (physical association; Cldn5 dna). chromatin immunoprecipitation assay, endothelial cell, brain microvascular endothelial cell, PMID 24846172